(GlcNAc)2 (Man)9
KEGG glycan G04501

Properties
Mass: 1883.7
Composition: (GlcNAc)2 (Man)9

Cross-references
CCSD
GlyTouCan: G26391HA
JCGGDB: JCGG-STR010997
